MNXR173955: carbon-monoxide dehydrogenase (ferredoxin)

Reaction: CO2 + Reduced-ferredoxins = Oxidized-ferredoxins + carbon monoxide(1+) + H2O
Not balanced or not checked.
Compounds:
- CO2 (MNXM13; chebi:16526), CO2, charge 0, SMILES O=C=O
- Reduced-ferredoxins (MNXM681091; seedM:cpd28082), Fe2S2*8, charge 5, SMILES [*][*][Fe+2]1([*][*])S[Fe+3]([*][*])([*][*])S1
- Oxidized-ferredoxins (MNXM588581; seedM:cpd27757), Fe2S2*8, charge 6, SMILES [*][*][Fe+3]1([*][*])S[Fe+3]([*][*])([*][*])S1
- carbon monoxide(1+) (MNXM726638; chebi:58072), CHO, charge 1, SMILES [H]C#[O+]
- H2O (WATER; mnx:WATER), H2O, charge 0, SMILES [H]O[H]
EC numbers: 1.2.7.4 (anaerobic carbon-monoxide dehydrogenase)

The same reaction in each source database:
- ModelSEED rxn17208 (carbon-monoxide dehydrogenase (ferredoxin); 1.2.7.4-RXN.c; carbon-monoxide,water:ferredoxin oxidoreductase): H2O + CO + Oxidized-ferredoxins = CO2 + 3 H+ + Reduced-ferredoxins
